Organism: Pseudomonas aeruginosa PAO1
Source: PAMDB

Proteins
probable glutamine amidotransferase (PA3459); probable glutamine amidotransferase (PA0531); probable glutamine amidotransferase pauD1 (spuA, PA0297)

Metabolites
N-acetylglutaminylglutamine+amide; L-glutamate; acetyl-CoA; L-glutamine; N-acetylglutaminylglutamine; coenzyme+A; H2O; H+

Pathway: N -acetylglutaminylglutamine amide biosynthesis (PWY-7054)